SynGO synapse annotation of Nrg2
GO-CAM causal activity model. Organism: Rattus norvegicus.
Rationale: Fig.3: "NRG2 is essential for GABAergic synapse formation in newborn GCs" - Authors look at synapses formed in organotypic culture. - "The above results indicate that NRG2 is essential for developmental increase in GABAergic inputs at 6-9 dpi, which may be a critical period for GABAergic synapse formation under our experimental conditions (Fig. 2F).". Experimental description: The entorhino-hippocampi of postnatal day 6-9 (P6-P9) Sprague Dawley rat pups (Charles River) o
Gene products: Nrg2

Annotated activities:
1. activity of Nrg2 [PMID 26674872]
   part of: regulation of synapse assembly (occurs in GABA-ergic synapse (part of hippocampal formation)) [PMID 26674872]